Suggested role of mTORC1-dependent signaling pathway in the development of neurons and its implication in aberrant development of PFC in schizophrenia
Ribosomal Protein S6 Hypofunction in Postmortem Human Brain Links mTORC1-Dependent Signaling and Schizophrenia. Inés Ibarra-Lecue, et al. Front Pharmacol. 2020;11:344. PMC7105616, Figure 3

Suggested role of mTORC1-dependent signaling pathway in the development of neurons and its implication in aberrant development of PFC in schizophrenia. (A) Neurotransmitters, growth factors, nutrients, and other environmental inputs coordinately activate mTORC1 leading to a correct normal neuronal development. Hypofunction of mTORC1 induces a dysregulation of the neuronal development that may be involved in the development of psychiatric disorders. (B) The canonical Akt/mTORC1/S6 pathway. The two main targets of mTORC1, S6K, and 4E-BP1, are involved in the translational machinery for protein synthesis. Once active, S6K regulates the activity of the ribosomal protein S6 by phosphorylating it at different sites. The phosphorylation of S6 controls translation and regulates protein synthesis in the central nervous system (CNS).

Automatic matches of the figure's words to Homo sapiens gene names (unchecked): PIK3CA, PIK3CG, PIK3R3, PIK3R4, PIK3CB, PIK3CD, PIK3R5, PIK3R6, AKT2, AKT3, AKT1, RPS6KB1, EIF4EBP1, RPS6, EIF4E
